NDUFB4 (NADH dehydrogenase (ubiquinone) 1 beta subcomplex, 4, 15kDa)
Signalling relations curated in SPIKE. Organism: Homo sapiens.

- Member of: HP subcomplex (complex)